PPM1F
Type: protein
Organism: Homo sapiens
Identifier: P49593
Protein name: Protein phosphatase 1F

Targets:
1. PPM1F down-regulates the activity of CAMK1 by dephosphorylation. PMID 11726284
2. PPM1F down-regulates CAMK2A by dephosphorylation at Thr286. PMID 15140879
3. PPM1F down-regulates the activity of CAMK4 by dephosphorylation. PMID 11726284
4. PPM1F down-regulates the activity of CHEK1 by dephosphorylation at Ser345, Ser317. PMID 31944151
5. PPM1F down-regulates the activity of LATS1 by dephosphorylation at Thr1079. PMID 30863499
6. PPM1F down-regulates the activity of MAP3K7 by dephosphorylation. PMID 28906490
7. PPM1F down-regulates PAK (protein family) by dephosphorylation. PMID 20016286
8. PPM1F down-regulates PAK1 by dephosphorylation. PMID 20016286
9. PPM1F down-regulates the activity of PAK1 by dephosphorylation at Ser57, Thr423. PMID 11864573
10. PPM1F down-regulates PAK2 by dephosphorylation. PMID 20016286